MNXR131125: reaction in the MetaNetX namespace

Reaction: NADH (MNXM10) + H(+) (MNXM1) + tert-butyl hydroperoxide (MNXM9135) = tert-butanol (MNXM22008) + NAD(+) (MNXM8) + H2O (WATER)
Mass and charge balanced.
EC numbers: 1.11.1.21 (catalase peroxidase); 1.14.12.17 (nitric oxide dioxygenase)

The same reaction in each source database:
- SABIO-RK 12164: NADH + H+ + t-Butylhydroperoxide = NAD+ + H2O + t-Butanol
